EC 2.1.1.148: thymidylate synthase (FAD)

Other names: FDTS; flavin dependent thymidylate synthase
Class: Transferases (EC 2.-.-.-) > Transferring one-carbon groups (EC 2.1.-.-) > Methyltransferases (EC 2.1.1.-)
Reaction catalysed:
- dUMP + (6R)-5,10-methylene-5,6,7,8-tetrahydrofolate + NADPH + H(+) = dTMP + (6S)-5,6,7,8-tetrahydrofolate + NADP(+)
Rhea reactions: dUMP + (6R)-5,10-methylene-5,6,7,8-tetrahydrofolate + NADPH + H(+) = dTMP + (6S)-5,6,7,8-tetrahydrofolate + NADP(+) (RHEA:29043)
Comments:
- Contains FAD.
- All thymidylate synthases catalyze a reductive methylation involving the transfer of the methylene group of 5,10-methylenetetrahydrofolate to the C5-position of dUMP and a two electron reduction of the methylene group to a methyl group.
- Unlike the classical thymidylate synthase, ThyA (EC 2.1.1.45), which uses folate as both a 1-carbon donor and a source of reducing equivalents, this enzyme uses a flavin cofactor as a source of reducing equivalents, which are derived from NADPH.
Cofactors recorded on its proteins: FAD (78)
Pathways recorded on its proteins:
- Pyrimidine metabolism; dTTP biosynthesis (78)

Swiss-Prot proteins (78 in 78 organisms):
- Aeropyrum pernix (strain ATCC 700893 / DSM 11879 / JCM 9820 / NBRC 100138 / K1): thyX (Q9YA75)
- Anaplasma marginale (strain St. Maries): thyX (Q5PBM3)
- Aquifex aeolicus (strain VF5): thyX (O66883)
- Borreliella burgdorferi (strain ATCC 35210 / DSM 4680 / CIP 102532 / B31) (Borrelia burgdorferi): thyX (O50965)
- Campylobacter jejuni (strain RM1221): thyX (Q5HXD2)
- Campylobacter jejuni subsp. jejuni serotype O:2 (strain ATCC 700819 / NCTC 11168): thyX (Q9PJ85)
- Clostridium perfringens (strain 13 / Type A): thyX (Q8XHQ7)
- Clostridium tetani (strain Massachusetts / E88): thyX (Q890M6)
- Corynebacterium aurimucosum (strain ATCC 700975 / DSM 44827 / CIP 107346 / CN-1) (Corynebacterium nigricans): thyX (C3PH05)
- Corynebacterium diphtheriae (strain ATCC 700971 / NCTC 13129 / Biotype gravis): thyX (Q6NGP3)
- Corynebacterium efficiens (strain DSM 44549 / YS-314 / AJ 12310 / JCM 11189 / NBRC 100395): thyX (Q8RQM9)
- Corynebacterium glutamicum (strain ATCC 13032 / DSM 20300 / JCM 1318 / BCRC 11384 / CCUG 27702 / LMG 3730 / NBRC 12168 / NCIMB 10025 / NRRL B-2784 / 534): thyX (P40111)
- Dictyostelium discoideum (Social amoeba): thyA (P15808)
- Ehrlichia ruminantium (strain Gardel): thyX (Q5FG35)
- Ehrlichia ruminantium (strain Welgevonden): thyX (Q5HAK2)
- Geobacter sulfurreducens (strain ATCC 51573 / DSM 12127 / PCA): thyX (Q748A9)
- Gluconobacter oxydans (strain 621H) (Gluconobacter suboxydans): thyX (Q5FR18)
- Haloarcula marismortui (strain ATCC 43049 / DSM 3752 / JCM 8966 / VKM B-1809) (Halobacterium marismortui): thyX (Q5V325)
- Halobacterium salinarum (strain ATCC 700922 / JCM 11081 / NRC-1) (Halobacterium halobium): thyX (Q9HQ52)
- Helicobacter pylori (strain ATCC 700392 / 26695) (Campylobacter pylori): thyX (O26061)
- Helicobacter pylori (strain J99 / ATCC 700824) (Campylobacter pylori J99): thyX (Q9ZJ93)
- Kosmotoga olearia (strain ATCC BAA-1733 / DSM 21960 / TBF 19.5.1): thyX (C5CHB8)
- Mycobacterium avium (strain 104): thyX (A0QIT4)
- Mycobacterium bovis (strain ATCC BAA-935 / AF2122/97): thyX (P66931)
- Mycobacterium bovis (strain BCG / Pasteur 1173P2): thyX (A1KM95)
- Mycobacterium bovis (strain BCG / Tokyo 172 / ATCC 35737 / TMC 1019): thyX (C1AFL6)
- Mycobacterium leprae (strain Br4923): thyX (B8ZRR4)
- Mycobacterium leprae (strain TN): thyX (Q9CBW3)
- Mycobacterium marinum (strain ATCC BAA-535 / M): thyX (B2HKZ0)
- Mycobacterium phage D29 (Mycobacteriophage D29): 48 (O64238)
- Mycobacterium phage L5 (Mycobacteriophage L5): 48 (Q05259)
- Mycobacterium sp. (strain JLS): thyX (A3PYB1)
- Mycobacterium sp. (strain KMS): thyX (A1UEV1)
- Mycobacterium sp. (strain MCS): thyX (Q1BA61)
- Mycobacterium tuberculosis (strain ATCC 25177 / H37Ra): thyX (A5U6A7)
- Mycobacterium tuberculosis (strain ATCC 25618 / H37Rv): thyX (P9WG57)
- Mycobacterium tuberculosis (strain CDC 1551 / Oshkosh): thyX (P9WG56)
- Mycobacteroides abscessus (strain ATCC 19977 / DSM 44196 / CCUG 20993 / CIP 104536 / JCM 13569 / NCTC 13031 / TMC 1543 / L948) (Mycobacterium abscessus): thyX (B1MD42)
- Mycolicibacterium gilvum (strain PYR-GCK) (Mycobacterium gilvum (strain PYR-GCK)): thyX (A4TCJ4)
- Mycolicibacterium paratuberculosis (strain ATCC BAA-968 / K-10) (Mycobacterium paratuberculosis): thyX (Q73VZ6)
- Mycolicibacterium smegmatis (strain ATCC 700084 / mc(2)155) (Mycobacterium smegmatis): thyX (A0QVT0)
- Mycolicibacterium vanbaalenii (strain DSM 7251 / JCM 13017 / BCRC 16820 / KCTC 9966 / NRRL B-24157 / PYR-1) (Mycobacterium vanbaalenii): thyX (A1T7Q0)
- Nitratidesulfovibrio vulgaris (strain ATCC 29579 / DSM 644 / CCUG 34227 / NCIMB 8303 / VKM B-1760 / Hildenborough) (Desulfovibrio vulgaris): thyX (Q729U4)
- Paramecium bursaria Chlorella virus 1 (PBCV-1): A674R (O41156)
- Pseudothermotoga lettingae (strain ATCC BAA-301 / DSM 14385 / NBRC 107922 / TMO) (Thermotoga lettingae): thyX (A8F7Q7)
- Pyrobaculum aerophilum (strain ATCC 51768 / DSM 7523 / JCM 9630 / CIP 104966 / NBRC 100827 / IM2): thyX (Q8ZWD6)
- Pyrococcus abyssi (strain GE5 / Orsay): thyX (Q9UZ51)
- Pyrococcus furiosus (strain ATCC 43587 / DSM 3638 / JCM 8422 / Vc1): thyX (Q8U3C9)
- Pyrococcus horikoshii (strain ATCC 700860 / DSM 12428 / JCM 9974 / NBRC 100139 / OT-3): thyX (O58498)
- Rickettsia bellii (strain RML369-C): thyX (Q1RJV8)
- Rickettsia conorii (strain ATCC VR-613 / Malish 7): thyX (Q92IL5)
- Rickettsia felis (strain ATCC VR-1525 / URRWXCal2) (Rickettsia azadi): thyX (Q4UM78)
- Rickettsia prowazekii (strain Madrid E): thyX (Q9ZDM6)
- Rickettsia typhi (strain ATCC VR-144 / Wilmington): thyX (Q68X70)
- Ruegeria pomeroyi (strain ATCC 700808 / DSM 15171 / DSS-3) (Silicibacter pomeroyi): thyX (Q5LTY7)
- Saccharolobus solfataricus (strain ATCC 35092 / DSM 1617 / JCM 11322 / P2) (Sulfolobus solfataricus): thyX (Q980H6)
- Streptomyces avermitilis (strain ATCC 31267 / DSM 46492 / JCM 5070 / NBRC 14893 / NCIMB 12804 / NRRL 8165 / MA-4680): thyX (Q82K86)
- Streptomyces coelicolor (strain ATCC BAA-471 / A3(2) / M145): thyX (O86840)
- Streptomyces phage phiC31 (Bacteriophage phi-C31): 16 (Q9ZX92)
- Sulfolobus acidocaldarius (strain ATCC 33909 / DSM 639 / JCM 8929 / NBRC 15157 / NCIMB 11770): thyX (Q4J6F2)
- Sulfurisphaera tokodaii (strain DSM 16993 / JCM 10545 / NBRC 100140 / 7) (Sulfolobus tokodaii): thyX (Q96YF6)
- Synechocystis sp. (strain ATCC 27184 / PCC 6803 / Kazusa): thyX (P73053)
- Thermococcus kodakarensis (strain ATCC BAA-918 / JCM 12380 / KOD1) (Pyrococcus kodakaraensis (strain KOD1)): thyX (Q5JI17)
- Thermococcus onnurineus (strain NA1): thyX (B6YTN5)
- Thermosipho africanus (strain TCF52B): thyX (B7IF44)
- Thermosipho melanesiensis (strain DSM 12029 / CIP 104789 / BI429): thyX (A6LP90)
- Thermotoga maritima (strain ATCC 43589 / DSM 3109 / JCM 10099 / NBRC 100826 / MSB8): thyX (Q9WYT0)
- Thermotoga neapolitana (strain ATCC 49049 / DSM 4359 / NBRC 107923 / NS-E): thyX (B9KBK3)
- Thermotoga petrophila (strain ATCC BAA-488 / DSM 13995 / JCM 10881 / RKU-1): thyX (A5IJX2)
- Thermotoga sp. (strain RQ2): thyX (B1L944)
- Thermus thermophilus (strain ATCC 27634 / DSM 579 / HB8): thyX (Q5SJB8)
- Thermus thermophilus (strain ATCC BAA-163 / DSM 7039 / HB27): thyX (Q72JN9)
- Treponema denticola (strain ATCC 35405 / DSM 14222 / CIP 103919 / JCM 8153 / KCTC 15104): thyX (Q73QY2)
- Treponema pallidum (strain DSM 117211 / Nichols): thyX (O83971)
- Tropheryma whipplei (strain TW08/27) (Whipple's bacillus): thyX (Q83HF9)
- Tropheryma whipplei (strain Twist) (Whipple's bacillus): thyX (Q83MS7)
- Wolbachia pipientis wMel: thyX (Q73FX5)
- Wolinella succinogenes (strain ATCC 29543 / DSM 1740 / CCUG 13145 / JCM 31913 / LMG 7466 / NCTC 11488 / FDC 602W) (Vibrio succinogenes): thyX (Q7MQK8)
